A KEGG ortholog group

Functional classification:
- KEGG Orthology (KO) > Brite Hierarchies > Protein families: metabolism > Protein kinases
- Enzymes > 2. Transferases > 2.7  Transferring phosphorus-containing groups > 2.7.11  Protein-serine/threonine kinases > 2.7.11.1  non-specific serine/threonine protein kinase
- Protein kinases > Serine/threonine kinases: AGC group > RSK family [OT]

Name of this ortholog: serine/threonine-protein kinase Psk1
KEGG ortholog K22008
Symbol: PSK1
EC: 2.7.11.1

Genes in model organisms:
- Saccharomyces cerevisiae (budding yeast): YPK3
- Schizosaccharomyces pombe (fission yeast): psk1

Cross-references:
- COG: COG0515
- GO: 0004711

References:
- Nakashima A et al. Psk1, an AGC kinase family member in fission yeast, is directly phosphorylated and controlled by TORC1 and functions as S6 kinase. J Cell Sci 125:5840-9 (2012) doi:10.1242/jcs.111146
- Mukai H et al. Identification of Schizosaccharomyces pombe gene psk1+, encoding a novel putative serine/threonine protein kinase, whose mutation conferred resistance to phenylarsine oxide. Gene 166:155-9 (1995) PMID:8529881
